KIT mutants bind TKIs

Organism: Homo sapiens
Source: Reactome R-HSA-9669921

Parent pathway: Signaling by KIT in disease

Aberrant signaling by activated forms of KIT can be inhibited by tyrosine kinase inhibitors. Primary mutations in KIT are frequently found in exon 11, encoding the juxtamembrane domain responsible for autoinhibition of the kinase. These mutations are generally sensitive to tyrosine kinase inhibitors such as imatinib. Accumulation of secondary mutations in the ATP-binding pocket and the activation loop of the kinase domain contributes to resistance to first line tyrosine kinase inhibitors. KIT receptors with in these regions are sensitive to a panel of additional tyrosine kinase inhibitors such as sunitinib and regorafenib (Serrano et al, 2019; reviewed in Roskoski, 2018; Klug et al, 2018; Serrano et al, 2017).
References, PMID: 30792533, 29704617, 28478525, 29964125

Steps (the source gives no order):

Reaction 1: KIT mutants bind type I TKIs
Dovitinib inhibits the growth of primary exon 11 mutations in GIST cell lines, with IC50 values of less than 500. Dovitinib is also active against the exon 13 mutation K654A and the exon 14 mutation T670I, but is inactive against mutations in exon 17 and 18, encoding the KIT activation loop (Serrano et al, 2019). Midostaurin inhibits the activity of KIT receptors with mutations in the juxtamembrane domain as well as those in the ATP-binding cleft and activation loop domains (Growney et al, 2005; Gleixner et al, 2006; Gotlib et al, 2016; Weisberg et al, 2019; Gebreyohannes et al, 2019). Avapritinib is a more selective KIT inhibitor that is active against activation loop mutants (Evans et al, 2017; Weisberg et al, 2019).
Equation: type TKI sensitive KIT mutants [plasma membrane] + type I KIT binding TKIs [cytosol] -> type I sensitive KIT mutants:type I TKIs [plasma membrane]
Where:
  type TKI sensitive KIT mutants = any of midostaurin sensitive KIT mutants, dovitinib sensitive KIT mutants, avapritinib sensitive KIT mutants
  midostaurin sensitive KIT mutants = any of c-KIT {L-valine 559 mutated}, c-KIT {L-valine 560 mutated}, c-KIT {L-aspartic acid 816 mutated}, c-KIT {L-asparagine 822 mutated}
  dovitinib sensitive KIT mutants = any of c-KIT {Deletion of residues 550 to 558}, c-KIT {Deletion of residues 551 to 555}, c-KIT {L-lysine 550 mutated, Deletion of residues 551 to 555}, c-KIT {L-tryptophan 557 mutated}, c-KIT {Deletion of residues 559 to 560}, c-KIT {L-valine 559 mutated}, c-KIT {L-valine 560 mutated}, c-KIT {L-leucine 576 mutated}, c-KIT {L-threonine 670 mutated}
  avapritinib sensitive KIT mutants = any of c-KIT {Deletion of residues 557 to 558}, c-KIT {L-valine 560 mutated}, c-KIT {L-aspartic acid 816 mutated}, c-KIT {L-aspartic acid 820 mutated}, c-KIT {L-tyrosine 823 mutated}
  type I KIT binding TKIs = any of TKI258, PKC412, BLU285
  TKI258 = dovitinib [Guide to Pharmacology:5962]
  PKC412 = midostaurin [Guide to Pharmacology:5702]
  BLU285 = avapritinib [Guide to Pharmacology:10368]
  type I sensitive KIT mutants:type I TKIs = complex of type TKI sensitive KIT mutants, type I KIT binding TKIs
References, PMID: 30792533, 30274985, 16189265, 29093181, 15972446, 31309543, 15790786

Reaction 2: KIT mutants bind type II TKIs
Imatinib and other type II TKIs bind to the inactive form of KIT at a hydrophobic pocket near the ATP binding cleft that is not present in the active form of the receptor (Liu and Gray, 2006; Zhang et al, 2009; reviewed in Roskoski, 2018; Klug et al, 2018). Sensitivity of KIT mutants to type II inhibitors varies. Many juxtamembrane domain mutants, which favor the non-autoinhibited, DFG out inactive state, bind imatinib and other type II TKIs (Garner et al, 2014; Serrano et al, 2017; Debiec-Rychter et al, 2004; Serrano et al, 2019; reviewed in Roskoski, 2018; Klug et al, 2018; Corless et al, 2011). Primary extracellular mutations in KIT are only partially sensitive to imatinib (Debiec-Rychter et al, 2004; reviewed in Corless et al, 2011).
Equation: type II KIT binding TKIs [cytosol] + type II TKI sensitive KIT mutants [plasma membrane] -> type II sensitive KIT mutants:type II TKIs [plasma membrane]
Where:
  type II KIT binding TKIs = any of imatinib, Sutent, regorafenib, sorafenib, AMN107, AP24534, AB1010, dasatinib, XL184, Inlyta®, E7080
  imatinib = imatinib [Guide to Pharmacology:5687]
  Sutent = sunitinib [Guide to Pharmacology:5713]
  regorafenib = regorafenib [Guide to Pharmacology:5891]
  sorafenib = sorafenib [Guide to Pharmacology:5711]
  AMN107 = nilotinib [Guide to Pharmacology:5697]
  AP24534 = ponatinib [Guide to Pharmacology:5890]
  AB1010 = masitinib [Guide to Pharmacology:5656]
  dasatinib = dasatinib [Guide to Pharmacology:5678]
  XL184 = cabozantinib [Guide to Pharmacology:5887]
  Inlyta® = axitinib [Guide to Pharmacology:5659]
  E7080 = lenvatinib [Guide to Pharmacology:7426]
  type II TKI sensitive KIT mutants = any of imatinib sensitive KIT mutants, sunitinib sensitive KIT mutants, regorafenib sensitive KIT mutants, sorafenib sensitive KIT mutants, nilotanib sensitive KIT mutants, ponatinib sensitive KIT mutants, masitinib sensitive KIT mutants, dasatinib sensitive KIT mutants
  imatinib sensitive KIT mutants = any of c-KIT {Deletion of residues 550 to 558}, c-KIT {L-lysine 550 mutated, Deletion of residues 551 to 555}, c-KIT {Deletion of residues 551 to 555}, c-KIT {L-tryptophan 557 mutated}, c-KIT {L-leucine 576 mutated}, c-KIT {Deletion of residues 559 to 560}, c-KIT {L-valine 559 mutated}, c-KIT {L-valine 560 mutated}
  sunitinib sensitive KIT mutants = any of c-KIT {L-valine 559 mutated}, c-KIT {L-valine 560 mutated}, c-KIT {L-leucine 576 mutated}, c-KIT {L-lysine 642 mutated}, c-KIT {L-valine 654 mutated}, c-KIT {L-threonine 670 mutated}
  regorafenib sensitive KIT mutants = any of c-KIT {L-valine 559 mutated}, c-KIT {L-valine 560 mutated}, c-KIT {L-leucine 576 mutated}, c-KIT {L-aspartic acid 816 mutated}, c-KIT {L-aspartic acid 820 mutated}, c-KIT {L-asparagine 822 mutated}
  sorafenib sensitive KIT mutants = any of c-KIT {L-tryptophan 557 mutated}, c-KIT {L-valine 559 mutated}, c-KIT {L-valine 560 mutated}, c-KIT {L-leucine 576 mutated}
  nilotanib sensitive KIT mutants = any of c-KIT {L-tryptophan 557 mutated}, c-KIT {Deletion of residues 559 to 560}, c-KIT {L-valine 559 mutated}, c-KIT {L-valine 560 mutated}, c-KIT {L-leucine 576 mutated}
  ponatinib sensitive KIT mutants = any of c-KIT {L-valine 559 mutated}, c-KIT {L-valine 560 mutated}, c-KIT {L-valine 654 mutated}, c-KIT {L-threonine 670 mutated}, c-KIT {L-aspartic acid 816 mutated}, c-KIT {L-aspartic acid 820 mutated}, c-KIT {L-alanine 829 mutated}
  masitinib sensitive KIT mutants = any of c-KIT {Deletion of residues 550 to 558}, c-KIT {Deletion of residues 551 to 555}, c-KIT {L-lysine 550 mutated, Deletion of residues 551 to 555}, c-KIT {Deletion of residues 559 to 560}, c-KIT {L-valine 559 mutated}, c-KIT {L-valine 560 mutated}, c-KIT {L-leucine 576 mutated}
  dasatinib sensitive KIT mutants = any of c-KIT {L-aspartic acid 816 mutated}, c-KIT {L-aspartic acid 820 mutated}, c-KIT {L-alanine 829 mutated}
  type II sensitive KIT mutants:type II TKIs = complex of type II KIT binding TKIs, type II TKI sensitive KIT mutants
References, PMID: 16783341, 22089421, 30792533, 25239608, 19104514, 29704617, 15010069, 28478525, 29964125

Reaction 3: KIT mutants bind ripretinib
Ripretinib is a example of a switch pocket inhibitor, a new type of class II tyrosine kinase inhibitors that is being developed for use against activation and drug resistant mutations in PDGFR and KIT (reviewed in Martin-Broto and Moura, 2020). Switch pocket inhibitors are type II tyrosine kinase inhibitors that force the activation loop (AL) into an inactive conformation, and are therefore active against AL mutants of KIT that are otherwise only sensitive to type I TKIs. Ripretinib is active against mutations affecting extracellular, juxtamembrane, ATP-binding pocket and activation loop domains and is thus the first inhibitor with pan-KIT inhibitory activity. Ripretinib has been successfully studied in TKI-refractory GIST (Smith et al, 2019).
Equation: DCC2618 [cytosol] + ripretinib-sensitive KIT mutants [plasma membrane] -> ripretinib-sensitive KIT:ripretinib [plasma membrane]
Where:
  DCC2618 = ripretinib [Guide to Pharmacology:9175]
  ripretinib-sensitive KIT mutants = any of KIT A502_Y503dup, c-KIT {L-aspartic acid 816 mutated}, c-KIT {L-aspartic acid 820 mutated}, c-KIT {L-lysine 642 mutated}, c-KIT {L-asparagine 822 mutated}, c-KIT {L-threonine 670 mutated}, c-KIT {L-valine 560 mutated}, c-KIT {L-valine 654 mutated}
  KIT A502_Y503dup: with Insertion of residues 502 to 503 at 504 from UniProt:P10721 KIT
  ripretinib-sensitive KIT:ripretinib = complex of DCC2618, ripretinib-sensitive KIT mutants
References, PMID: 32541319, 31085175

Genes (1): KIT